# SNARE complex
Organism: Saccharomyces cerevisiae S288C
Source: CYC2008 curated catalogue

Subunits:
SEC9
SNC1
SSO1

Method: Co-crystal Structure
References: PMID 10048921